Pathway: glycerol degradation
Organism: Lactococcus lactis subsp. lactis (strain IL1403) (Streptococcus lactis)

Class: Polyol metabolism

Member: PTS-dependent dihydroxyacetone kinase, dihydroxyacetone-binding subunit DhaK, gene dhaK (LL0248), UniProt Q9CIV8, EC 2.7.1.121
  dihydroxyacetone + phosphoenolpyruvate = dihydroxyacetone phosphate + pyruvate [RHEA:18381]
  Function: Dihydroxyacetone binding subunit of the dihydroxyacetone kinase, which is responsible the phosphoenolpyruvate (PEP)-dependent phosphorylation of dihydroxyacetone via a phosphoryl group transfer from DhaL-ATP.
  Evidence for the pathway: curator inference
Member: PTS-dependent dihydroxyacetone kinase, ADP-binding subunit DhaL, gene dhaL (LL0249), UniProt Q9CIV7, EC 2.7.1.121
  dihydroxyacetone + phosphoenolpyruvate = dihydroxyacetone phosphate + pyruvate [RHEA:18381]
  Cofactors: Mg(2+)
  Location: Cytoplasm
  Function: ADP-binding subunit of the dihydroxyacetone kinase, which is responsible for the phosphoenolpyruvate (PEP)-dependent phosphorylation of dihydroxyacetone. DhaL-ADP is converted to DhaL-ATP via a phosphoryl group transfer from DhaM and transmits it to dihydroxyacetone binds to DhaK.
  Evidence for the pathway: curator inference
Member: PTS-dependent dihydroxyacetone kinase, phosphotransferase subunit DhaM, gene dhaM (LL0250), UniProt Q9CIV6, EC 2.7.1.121
  dihydroxyacetone + phosphoenolpyruvate = dihydroxyacetone phosphate + pyruvate [RHEA:18381]
  Evidence for the pathway: curator inference
